Laminin-211 in skeletal muscle function
Laminin-211 in skeletal muscle function. Johan Holmberg, et al. Cell Adh Migr. 2013 Jan 1;7(1):111-121. PMC3544775, F3

Figure 3. Integrin α7β1 is a major laminin-211 receptor in skeletal muscle. Laminin-211 binding to integrin α7β1 promotes activation of PI3-K/Akt and Ras/Raf/MEK/Erk cell survival pathways (among others). Akt is well known for its critical regulatory role in numerous cellular processes, including inhibition of pro-apoptotic and pro-autophagic signals such as FoxO, Bad and Bax. Integrin α7β1 can also activate the Ras pathway resulting in upregulation of Bcl-2 expression. Arrows indicate activating events, whereas perpendicular lines indicate inhibitory events. FAK, focal adhesion kinase; Grb2, Growth factor receptor-bound protein 2; PI3-K, phosphatidylinositol 3-kinase; MEK, mitogen-activated protein kinase (MAP) kinase; Erk, extracellular regulated kinase; MuRF-1, muscle-specific RING finger 1; Atg, autophagy related genes; Bad, Bcl-2-associated death promoter. Note that some components of the basement membrane and integrin and Akt signaling pathways are excluded in the schematic for reasons of clarity.

Candidate Homo sapiens genes, from OCR of the figure and alias matching: GRB2, BAD, BAX
